ZG16B (Homo sapiens): relations recorded in Comparative Toxicogenomics Database
This database curates links between chemicals and genes. Its gene-to-gene pairs are inferred by rule, often only because both genes are linked to the same chemical, so the cited papers may not show a direct effect.

ZG16B has its expression controlled by TGFB1 [PMID 30165855].
ZG16B is affected by 17beta-estradiol [PMID 30165855]; 3,3',4,4',5-pentachlorobiphenyl [PMID 23146750]; O-methyleugenol [PMID 32234424]; aflatoxin B1 [PMID 21641981]; azathioprine [PMID 22623647]; benzo[a]pyrene [PMID 22316170, 27901495, 32234424]; copper(II) sulfate [PMID 19549813]; coumestrol [PMID 19167446]; cyclosporin A [PMID 25562108]; methylarsonous acid [PMID 23487506]; nickel atom [PMID 24768652, 25583101]; nickel sulfate [PMID 22714537]; quercetin [PMID 21632981]; silicon dioxide [PMID 25895662]; valproic acid [PMID 29154799].